Complex: EZR-NHERF2-SCHIP1 complex
Species: Homo sapiens
Database: CORUM
Description: The authors propose that Schip1 is an adaptor protein in complex with ezrin-Nherf2 that links actin cytoskeleton to the podocyte foot process plasma membrane and mediates its dynamics in response to PDGF-beta.
Synonyms: SCHIP1-EZR-SLC9A3R2 complex
Functions: actin cytoskeleton organization; podocyte foot
Cell line: cultured podocytes
Purification: fluorescent resonance energy transfer; confocal microscopy
Reference: PMID 25807495

Subunits (3):
- EZR (ezrin): Ezrin
- NHERF2 (NHERF family PDZ scaffold protein 2): Na(+)/H(+) exchange regulatory cofactor NHE-RF2
- SCHIP1 (schwannomin interacting protein 1): Schwannomin-interacting protein 1
